Proteasome-mediated degradation of non-native ER proteins

Organism: Plasmodium falciparum 3D7
Source: Malaria Parasite Metabolic Pathways (MPMP)

Proteins in the map:
- Cdc48: PF3D7_0619400 (cell division cycle protein 48 homologue, putative)
- Cdc48 (EC 3.6.4.6): PF3D7_0711000 (AAA family ATPase, CDC48 subfamily)
- Cue1 (EC 2.3.2.23): PF3D7_0921000 (ubiquitin-conjugating enzyme E2, putative)
- Der1: PF3D7_0314300 (DER1-like protein); PF3D7_1452300 (DER1-like protein); PF3D7_1468500 (derlin-1)
- Doa1: PF3D7_1363400 (polyubiquitin binding protein, putative)
- Dsk2: PF3D7_1113400 (ubiquitin domain-containing protein DSK2, putative)
- ERO1 (EC 5.3.4.1): PF3D7_1124000 (endoplasmic reticulum oxidoreductin, putative)
- Hlj1: PF3D7_1136800 (DnaJ protein, putative)
- Hrd1 (EC 6.3.2.19): PF3D7_1422500 (ERAD-associated E3 ubiquitin-protein ligase HRD1)
- Hrd3 (EC 6.3.2.19): PF3D7_0313100 (ubiquitin-protein ligase, putative); PF3D7_1448400 (ubiquitin-protein ligase, putative)
- Kar2: PF3D7_0917900 (PfHsp70-2)
- Lhs1: PF3D7_0818900 (PfHsp70-1); PF3D7_1134000 (PfHsp70-3)
- Npl4: PF3D7_0507700 (nuclear protein localization protein 4, putative)
- Pdi1 (EC 5.3.4.1): PF3D7_0827900 (protein disulfide isomerase); PF3D7_1134100 (protein disulfide isomerase, putative); PF3D7_1472600 (protein disulfide-isomerase)
- Rad23: PF3D7_1011700 (DNA repair protein RAD23, putative)
- Sec61: PF3D7_0210000 (secretory complex protein 61 gamma subunit); PF3D7_0821800 (protein transport protein SEC61 subunit beta); PF3D7_1346100 (protein transport protein SEC61 subunit alpha)
- Ssa1: PF3D7_0818900 (PfHsp70-1); PF3D7_0831700 (PfHsp70-x)
- Uba1 (EC 6.2.1.45): PF3D7_1225800 (ubiquitin-activating enzyme E1); PF3D7_1333200 (ubiquitin-activating enzyme)
- Ubc1: PF3D7_1356200 (mitochondrial import inner membrane translocase subunit TIM23, putative)
- Ubc6 (EC 2.3.2.23): PF3D7_1033900 (ubiquitin-conjugating enzyme e2, putative)
- Ubc7 (EC 2.3.2.23): PF3D7_0921000 (ubiquitin-conjugating enzyme E2, putative); PF3D7_1203900 (ubiquitin-conjugating enzyme E2)
- Ubiquitin: PF3D7_1211800 (polyubiquitin)
- Ubx: PF3D7_0808300 (ubiquitin regulatory protein, putative); PF3D7_0931400 (pub domain-containing protein, putative); PF3D7_0934700 (UBX domain, putative)
- Ubx (EC 3.4.19.12): PF3D7_1226800 (ataxin-3, putative)
- Ufd1: PF3D7_0524800 (ubiquitin fusion degradation protein 1, putative); PF3D7_0916500 (ubiquitin fusion degradation protein 1); PF3D7_1418000 (ubiquitin fusion degradation protein UFD1, putative)
- Ufd2: PF3D7_0824500 (conserved Plasmodium protein, unknown function)
- Ufd2 (EC 6.3.2.19): PF3D7_0826500 (ubiquitin conjugation factor E4 B, putative)
- Ydj1: PF3D7_0409400 (chaperone protein dnaj; heat shock protein 40)

Category: Biochemistry > Post-translational - Ubiquitin-dependent processes
